microRNA: rno-miR-208b-3p
Species: Rattus norvegicus
Database: miRTarBase
Content: experimentally tested microRNA to target interactions; genes are those of the organism named

Repressed targets with strong evidence (1):
- Ets1 (ETS proto-oncogene 1, transcription factor): Luciferase reporter assay, qRT-PCR, Western blot; PMID 26658785
